Organism: Homo sapiens
Source: CORUM
Cell line: HEK-293 cells
Purification: coimmunoprecipitation; Identification by mass spectrometry
Reference: PMID 23027611

Subunits (2):
- CDK5 (cyclin dependent kinase 5): Cyclin-dependent kinase 5
- HTR6 (5-hydroxytryptamine receptor 6): 5-hydroxytryptamine receptor 6

Complex: CDK5-HTR6 complex
Cyclin-dependent kinase 5 (Cdk5) is a master regulator of pyramidal neuron migration. Previously it was shown that Cdk5 binds to the serotonin 6 receptor (5-HT6R), a G protein-coupled receptor (GPCR). This study investigated the role of 5-HT6R in the positioning and migration of pyramidal neurons during mouse corticogenesis. Constitutive expression of 5-HT6R controls pyramidal neuron migration through an agonist-independent mechanism that requires Cdk5 activity. These data provide in vivo evidence of a role for constitutive activity at a GPCR in neocortical radial migration (PMID: 25078650).
Functions: neuron migration; G protein-coupled receptor signaling pathway; serotonin receptor signaling pathway
